Organism: Bos taurus
Type: enzyme
General function: Involved in FAD binding

Associated metabolites
NADPH; FAD

Protein: Truncated flavin-containing monooxygenase 3 (gene FMO3, UniProt Q8HYK2, BMDBP00869)